Organism: Homo sapiens
Category: Drug Action

Compounds and other labels in the diagram:
Butenafine

Pathway: Butenafine Drug Metabolism Action Pathway (PW145182)